# SLC17A1
Organism: Homo sapiens
Protein name: Sodium-dependent phosphate transport protein 1

Ligands in cell-cell communication lists:
Chloride ion: listed by MEBOCOST; metabolite transporter